Pathway: L-lysine biosynthesis via DAP pathway
Organism: Methanosphaerula palustris (strain ATCC BAA-1556 / DSM 19958 / E1-9c)

Class: Amino-acid biosynthesis

Sub-pathway: (S)-tetrahydrodipicolinate from L-aspartate
Step 3 of 4: 4-hydroxy-tetrahydrodipicolinate synthase, gene dapA (Mpal_0476), UniProt B8GKG7, EC 4.3.3.7
  L-aspartate 4-semialdehyde + pyruvate = (2S,4S)-4-hydroxy-2,3,4,5-tetrahydrodipicolinate + H2O + H(+) [RHEA:34171]
  Location: Cytoplasm
  Evidence for the pathway: by sequence model
